ZNF219: innate immunity interactions
Curated in InnateDB. Organism: Homo sapiens.

- ZNF219 interacts with BEND7 (physical association). anti tag coimmunoprecipitation, epithelial cell, embryonic kidney cell line, PMID 26186194
- ZNF219 interacts with CDK2AP1 (physical association). anti tag coimmunoprecipitation, epithelial cell, embryonic kidney cell line, PMID 26186194
- ZNF219 interacts with CHD3 (physical association). anti tag coimmunoprecipitation, epithelial cell, embryonic kidney cell line, PMID 26186194
- ZNF219 interacts with CHD4 (physical association). anti tag coimmunoprecipitation, epithelial cell, embryonic kidney cell line, PMID 26186194
- ZNF219 interacts with CHD5 (physical association). anti tag coimmunoprecipitation, epithelial cell, embryonic kidney cell line, PMID 26186194
- ZNF219 interacts with GATAD2A (physical association). anti tag coimmunoprecipitation, epithelial cell, embryonic kidney cell line, PMID 26186194
- ZNF219 interacts with GATAD2B (physical association). anti tag coimmunoprecipitation, epithelial cell, embryonic kidney cell line, PMID 26186194
- ZNF219 interacts with HDAC1 (physical association). anti tag coimmunoprecipitation, epithelial cell, embryonic kidney cell line, PMID 26186194
- ZNF219 interacts with HDAC2 (physical association). anti tag coimmunoprecipitation, epithelial cell, embryonic kidney cell line, PMID 26186194
- ZNF219 interacts with LEPREL1 (physical association). anti tag coimmunoprecipitation, epithelial cell, embryonic kidney cell line, PMID 26186194
- ZNF219 interacts with MBD2 (physical association). anti tag coimmunoprecipitation, epithelial cell, embryonic kidney cell line, PMID 26186194
- ZNF219 interacts with MBD3 (physical association). anti tag coimmunoprecipitation, epithelial cell, embryonic kidney cell line, PMID 26186194
- ZNF219 interacts with MTA1 (physical association). anti tag coimmunoprecipitation, epithelial cell, embryonic kidney cell line, PMID 26186194
- ZNF219 interacts with MTA2 (physical association). anti tag coimmunoprecipitation, epithelial cell, embryonic kidney cell line, PMID 26186194
- ZNF219 interacts with MTA3 (physical association). anti tag coimmunoprecipitation, epithelial cell, embryonic kidney cell line, PMID 26186194
- ZNF219 interacts with NPAT (physical association). anti tag coimmunoprecipitation, epithelial cell, embryonic kidney cell line, PMID 26186194
- ZNF219 interacts with PPP2R1A (physical association). anti tag coimmunoprecipitation, epithelial cell, embryonic kidney cell line, PMID 26186194
- ZNF219 interacts with PPP2R1B (physical association). anti tag coimmunoprecipitation, epithelial cell, embryonic kidney cell line, PMID 26186194
- ZNF219 interacts with RBBP4 (physical association). anti tag coimmunoprecipitation, epithelial cell, embryonic kidney cell line, PMID 26186194
- ZNF219 interacts with RBBP7 (physical association). anti tag coimmunoprecipitation, epithelial cell, embryonic kidney cell line, PMID 26186194
- ZNF219 interacts with SPECC1L (physical association). anti tag coimmunoprecipitation, epithelial cell, embryonic kidney cell line, PMID 26186194
- ZNF219 interacts with STRN3 (physical association). anti tag coimmunoprecipitation, epithelial cell, embryonic kidney cell line, PMID 26186194
- ZNF219 interacts with STRN4 (physical association). anti tag coimmunoprecipitation, epithelial cell, embryonic kidney cell line, PMID 26186194
- ZNF219 interacts with TRIM27 (physical association). anti tag coimmunoprecipitation, epithelial cell, embryonic kidney cell line, PMID 26186194
- ZNF219 interacts with ZBTB2 (physical association). anti tag coimmunoprecipitation, epithelial cell, embryonic kidney cell line, PMID 26186194
- ZNF219 interacts with ZNF423 (physical association). anti tag coimmunoprecipitation, epithelial cell, embryonic kidney cell line, PMID 26186194
- ZNF219 interacts with ZNF521 (physical association). anti tag coimmunoprecipitation, epithelial cell, embryonic kidney cell line, PMID 26186194